Organism: Homo sapiens

Complexes listed under this subunit:
-  x2 [PDB; PDB:7n8k, PDB:7n94, PDB:2v0r, PDB:1vyb, PDB:8sp5]

Subunit: O00370